Pathway figure: DMAP-Catalyzed One-Pot Synthesis of Quinazoline-2,4-diones from 2-Aminobenzamides and Di-tert-butyl Dicarbonate
Paper: DMAP-Catalyzed One-Pot Synthesis of Quinazoline-2,4-diones from 2-Aminobenzamides and Di-tert-butyl Dicarbonate. Hui Chen, et al. ACS Omega. 2020 Apr 28;5(16):9614-9623. PMC7191844, SF4

Caption: . Exploration of the Possible Pathway.
